# Mef2d (myocyte enhancer factor 2D)

Organism: Rattus norvegicus
Source: PhosphoSitePlus regulatory sites

Modified sites with a known effect (4):
- T145 phosphorylation: PNFAMPVtVPVSNQS | domain HJURP_C | function: activity, inhibited | process: apoptosis, altered; transcription, inhibited | PMID 19801631
- S149 phosphorylation: MPVTVPVsNQSSMQF | domain HJURP_C | function: activity, inhibited | process: apoptosis, altered; transcription, inhibited | PMID 19801631
- S153 phosphorylation: VPVSNQSsMQFSNPS | domain HJURP_C | function: activity, inhibited | process: apoptosis, altered; transcription, inhibited | PMID 19801631
- S430 phosphorylation: SIKSEPVsPSRERSP | function: protein degradation | process: apoptosis, induced | PMID 12691662; 25417143

Protein type: DNA-binding; Transcription factor
UniProt: O89038
